PR:000008288
Homo sapiens, iPTMnet

Substrates (phosphorylation sites) (1):
- HSF1 (heat shock transcription factor 1): S303 (PRO); PMID 12917326, 9121459
